Reaction: NADP(+) (MNXM5) + (4S)-perillyl alcohol (MNXM731537) = NADPH (MNXM738702) + Phellandral (MNXM74856)
Not balanced or not checked.
Compounds:
- NADP(+) (MNXM5; chebi:58349), C21H25N7O17P3, charge -3, SMILES NC(=O)C1=CC=C[N+]([C@@H]2O[C@H](COP(=O)([O-])OP(=O)([O-])OC[C@H]3O[C@@H](N4C=NC5=C4N=CN=C5N)[C@H](OP(=O)([O-])[O-])[C@@H]3O)[C@@H](O)[C@H]2O)=C1
- (4S)-perillyl alcohol (MNXM731537; chebi:10782), C10H16O, charge 0, SMILES C=C(C)[C@@H]1CC=C(CO)CC1
- NADPH (MNXM738702; chebi:57783), C21H26N7O17P3, charge -4, SMILES NC(=O)C1=CN([C@@H]2O[C@H](COP(=O)([O-])OP(=O)([O-])OC[C@H]3O[C@@H](N4C=NC5=C4N=CN=C5N)[C@H](OP(=O)([O-])[O-])[C@@H]3O)[C@@H](O)[C@H]2O)C=CC1
- Phellandral (MNXM74856; chebi:167401), C10H16O, charge 0, SMILES CC(C)C1CC=C(C=O)CC1

The same reaction in each source database:
- ModelSEED: NADP + H+ + Perillyl alcohol = NADPH + 4-isopropylcyclohexenecarbaldehyde

Names: alcohol dehydrogenase [NAD(P)+]; ALCOHOL-DEHYDROGENASE-NADP+-RXN.c.metaexp.CPD-12467_CPD-261_NADP_NADPH; alcohol dehydrogenase [NAD(P)]; alcohol:NAD(P)+ oxidoreductase; aldehyde reductase (NADPH/NADH); retinal reductase; alcohol dehydrogenase [NAD(P)(+)]
EC numbers: 1.1.1.71 (alcohol dehydrogenase [NAD(P)(+)])
Source identifiers: ModelSEED rxn35882
MetaNetX MNXR181218
